# protein fatty acid export, chloroplastic
KEGG ortholog K28767
Symbol: FAX

## Genes in model organisms
- Arabidopsis thaliana (thale cress): AT1G33265, AT1G50740, AT2G26240, AT2G38550, AT3G20510, AT3G43520, AT3G57280
- Oryza sativa japonica (Japanese rice): 4327612, 4333277, 4333338, 4336119, 4336748, 4337241, 4340827
